Relations of Homo sapiens TBC1D5 in Comparative Toxicogenomics Database, through Pathway Commons
This database curates links between chemicals and genes. Its gene-to-gene pairs are inferred by rule, often only because both genes are linked to the same chemical, so the cited papers may not show a direct effect.

TBC1D5 has its expression controlled by INS [PMID 28628672].
TBC1D5 has its state changed by AQP7 [PMID 11972053, 32406909]; AQP9 [PMID 11972053, 19341753, 32406909]; AS3MT [PMID 28537708, 32406909]; CTSL [PMID 23968587, 32406909]; GSTO1 [PMID 16930657, 32406909]; OGA; PNP [PMID 12928150, 19248796, 32406909]; SLCO1B1 [PMID 16479312, 32406909].
TBC1D5 is affected by 3-isobutyl-1-methyl-7H-xanthine [PMID 28628672]; CGP 52608 [PMID 28238834]; FR900359 [PMID 37730182]; N(alpha)-methyl-L-tryptophan [PMID 31054353]; Resveratrol [PMID 25888808]; acrolein [PMID 32699268]; aflatoxin B1 [PMID 27153756, 30157460]; all-trans-retinoic acid [PMID 15498508]; alpha-pinene [PMID 32699268]; aristolochic acid A [PMID 33212167]; arsenite(3-) [PMID 32406909]; benzo[a]pyrene [PMID 19770486, 20064835, 20106945, 21632981, 21715664, 26238291 and 1 more]; benzo[a]pyrene diol epoxide I [PMID 26238291]; benzo[e]pyrene [PMID 30157460]; bisphenol A [PMID 28628672, 29275510, 31601247]; butanal [PMID 26079696]; caffeine [PMID 35688186]; carbamazepine [PMID 25979313]; cisplatin [PMID 27594783]; coumarin [PMID 35688186]; dexamethasone [PMID 28628672]; enzyme inhibitor [PMID 23301498]; ethanol [PMID 28986285]; fulvestrant [PMID 31601247]; hexadecanoic acid [PMID 28073184].
TBC1D5 is affected by indometacin [PMID 28628672]; ivermectin [PMID 32959892]; methapyrilene [PMID 30157460]; ozone [PMID 32699268]; paracetamol [PMID 21420995]; silicon dioxide [PMID 25351596]; sodium arsenite [PMID 21925251, 33939924]; sodium dichromate [PMID 17685462]; sunitinib [PMID 31533062]; tamibarotene [PMID 15498508]; testosterone [PMID 33359661]; valproic acid [PMID 25979313]; volatile organic compound [PMID 32699268].
TBC1D5 is in a complex with CAPRIN1; G3BP1; RORA.